Pathway: pyrroloquinoline quinone biosynthesis
Organism: Bradyrhizobium sp. (strain ORS 278)

Class: Cofactor biosynthesis

Member: Pyrroloquinoline-quinone synthase, gene pqqC (BRADO5795), UniProt A4YZY5, EC 1.3.3.11
  6-(2-amino-2-carboxyethyl)-7,8-dioxo-1,2,3,4,7,8-hexahydroquinoline-2,4-dicarboxylate + 3 O2 = pyrroloquinoline quinone + 2 H2O2 + 2 H2O + H(+) [RHEA:10692]
  Function: Ring cyclization and eight-electron oxidation of 3a-(2-amino-2-carboxyethyl)-4,5-dioxo-4,5,6,7,8,9-hexahydroquinoline-7,9-dicarboxylic-acid to PQQ.
  Evidence for the pathway: by sequence model
